Olfr1317 (MGI:MGI:3031151)
Organism: Mus musculus
Type: Gene Ontology causal activity model

Annotated activities:
- Or4f47 acts causally upstream of or within sensory perception of smell [sequence alignment: PMID 14611657]
- Or4f47 acts causally upstream of or within G protein-coupled receptor signaling pathway [sequence alignment: PMID 14611657]
- Or4f47 has olfactory receptor activity [sequence alignment: PMID 14611657]
Other statements:
- Or4f47 (located in membrane) [sequence alignment: PMID 14611657]